Pathway figure: Cellular mechanisms of neurotransmission in the mesolimbic dopamine (DA) reward pathway
Paper: Reward circuitry dysfunction in psychiatric and neurodevelopmental disorders and genetic syndromes: animal models and clinical findings. Gabriel S Dichter, et al. J Neurodev Disord. 2012;4(1):19-19. PMC3464940, F2

Caption: Schematic illustration of cellular mechanisms of neurotransmission in the mesolimbic dopamine (DA) reward pathway. Shown is a synapse between a ventral tegmental area DA neuron axon terminal and a medium spiny neuron (MSN) in the nucleus accumbens (NAc) in the ventral striatum. Transmission begins with an action potential that arrives to the terminal, inducing synaptic vesicle fusion and release of DA. The release of DA into the NAc stimulates various populations of MSNs, whose response to the transmitter depends on the types of DA receptors they express. DA stimulation of neurons containing D1 or D5 receptors (so-called D1-like receptors) results in activation of heterotrimeric Golf/Gs proteins, which activate the enzyme adenylyl cyclase, resulting in the synthesis of the second messenger cAMP. In contrast to this mechanism, DA stimulation of MSNs that express D2, D3 or D4 (or D2-like receptors) activate sheterotrimeric Gi/Go proteins, which inhibit adenylyl cyclase activity to decrease cAMP. The level of intracellular cAMP controls the activation of protein kinase A, which regulates additional signaling molecules including dopamine- and cAMP-regulated neuronal phosphoprotein of 32 kDa (DARPP-32) and the transcription factor cAMP response element binding (CREB) protein, both of which can modulate gene expression and additional cellular responses. The response to DA is generally terminated when DA is removed from the synapse by reuptake via the DA transporter (DAT). After reuptake, the transmitter can be repackaged into synaptic vesicles or may be degraded by the enzyme monoamine oxidase, resulting in the DA metabolite homovanillic acid. In addition, the enzyme catechol-o-methyltransferase (COMT) may also control DA levels by breaking down DA to 3-methoxytyramine (3-MT), AC, adenylyl cyclase; ATP; adensosine triphosphate; cAMP; cyclic adenosine monophosphate; HVA, homovanillic acid; MAO, monoamine oxidase; VTA, ventral tegmental area.
